Glucuronidation
Organism: Bos taurus. WikiPathways WP3210.
This pathway was inferred from Homo sapiens pathway WP698 with a 73.0% conversion rate.
Classified as: glucuronidation conjugation pathway

Metabolism of xenobiotic compounds consists of phase I and a phase II biotransformation reactions, being compound modification and conjugation reactions respectively. In phase I biotransformation, the compound is modificated via oxidation, reduction, hydrolysis, or other minor reactions, to reveal a reactive group to which a conjugation molecule can react to. In phase II, a small conjugation molecule reacts with the phase I modified molecule, producing a much more water-soluble molecule that can be excreted more easily.
Glucuronidation is a phase II biotransformation reaction in which glucuronide acts as a conjugation molecule and binds to a substrate via the catalysis of glucuronosyltransferases. First, in a series of reactions the cosubstrate uridine diphosphate glucuronic acid (UDPGA) is formed. The glucuronosyltransferases (UGTs) then catalyze the transfer of glucuronic acid from UDPGA to a substrate resulting in a glucuronidated substrate and leaving uridine 5'-diphosphate. UGTs are a very broad and divers group of enzymes and count as the most significant  group of conjugation enzymes in xenobiotic metabolism, qualitatively because glucuronic acid can be coupled to a large diversity of functional groups and quantitatively because of the large and divers number of substrates that are formed.

How the pathway is wired:
- Substrate -> substrate-glucuronide (catalysed by (UGT2B17, UGT1A4, UGT1A8, UGT2A3 (UGT2A1), UGT1A6, UGT2B15, UGT2B4, UGT2B10, UGT1A10, UGT1A5, UGT2A1, UGT1A1, UGT1A9, UGT2B28, UGT2A2, UGT2B7, UGT2B11, UGT1A3, UGT1A7))
- D-Glucose -> Glucose 6-phosphate
- Glucose 6-phosphate <-> Glucose 1-phosphate (catalysed by (PGM3, PGM5, PGM2, PGM1))
- Glucose 1-phosphate -> Uridine diphosphate glucose (catalysed by UGP2)
- Uridine diphosphate glucose -> Uridine diphosphate glucuronic acid (catalysed by UGDH; PMID 19244115)
- Uridine diphosphate glucuronic acid -> Uridine 5'-diphosphate
- (NAD, Water) -> (2H+, NADH)
- Adenosine triphosphate -> Adenosine 3',5'-diphosphate (catalysed by HK1)
- Uridine triphosphate -> Phosphate

Members (20): UGP2, PGM3, PGM5, PGM2, HK1, UGDH, PGM1, UGT2B17, UGT1A4, UGT2A1, UGT1A6, UGT2B15, UGT2B4, UGT2B10, UGT1A5, UGT1A1, UGT2B28, UGT2B7, UGT2B11, UGT1A3

Compounds: Adenosine 3',5'-diphosphate, 2H+, Glucose 6-phosphate, Substrate, Uridine 5'-diphosphate, substrate-glucuronide, NAD, Water, Adenosine triphosphate, NADH, Uridine diphosphate glucose, Phosphate, Glucose 1-phosphate, Uridine diphosphate glucuronic acid, Uridine triphosphate, D-Glucose

References:
- Testa B et al. (2008) The biochemistry of drug metabolism--an introduction: part 4. reactions of conjugation and their enzymes. Chem Biodivers. PMID 19035562
- Wei Q et al. (2009) Androgen-stimulated UDP-glucose dehydrogenase expression limits prostate androgen availability without impacting hyaluronan levels. Cancer Res. PMID 19244115